Calcitriol
Oryzias latipes, Comparative Toxicogenomics Database, MeSH D002117

Interactions in context:
- Calcitriol binds to and results in increased activity of VDR protein (PMID 25279795)
- Calcitriol binds to and results in increased activity of VDRALPHA protein (PMID 25279795)
